MNXR159412: 2-lysophosphatidylethanolamine O-acyl transferase (18:1(9Z)/18:1(9Z))

Reaction: Phosphatidylethanolamine(18:1(9Z)/18:1(9Z)) + CoA = (9Z)-octadecenoyl-CoA + 1-Oleoylglycerophosphoethanolamine (Delta 9)
Not balanced or not checked.
Compounds:
- Phosphatidylethanolamine(18:1(9Z)/18:1(9Z)) (MNXM1093885; biggM:pe181_9)
- CoA (MNXM727276; chebi:57287), C21H32N7O16P3S, charge -4, SMILES CC(C)(COP(=O)([O-])OP(=O)([O-])OC[C@H]1O[C@@H](N2C=NC3=C2N=CN=C3N)[C@H](O)[C@@H]1OP(=O)([O-])[O-])[C@@H](O)C(=O)NCCC(=O)NCCS
- (9Z)-octadecenoyl-CoA (MNXM1364155; chebi:57387), C39H64N7O17P3S, charge -4, SMILES CCCCCCCC/C=C\CCCCCCCC(=O)SCCNC(=O)CCNC(=O)[C@H](O)C(C)(C)COP(=O)([O-])OP(=O)([O-])OC[C@H]1O[C@@H](N2C=NC3=C2N=CN=C3N)[C@H](O)[C@@H]1OP(=O)([O-])[O-]
- 1-Oleoylglycerophosphoethanolamine (Delta 9) (MNXM9584; biggM:peole_hs), C23H46NO7P, charge 0, SMILES CCCCCCCC/C=C/CCCCCCCC(=O)OCC(O)COP(=O)(O)OCCN

The same reaction in each source database:
- BiGG LPEAT_OLE_OLE_sn2_c (2-lysophosphatidylethanolamine O-acyl transferase (18:1(9Z)/18:1(9Z))): Coenzyme A + Phosphatidylethanolamine(18:1(9Z)/18:1(9Z)) = Octadecenoyl-CoA (n-C18:1CoA) + 1-Acyl-sn-glycero-3-phosphoethanolamine (n-C18:1)
